AraR regulon
Bacillus halodurans C-125, RegPrecise 3

Biological process: Arabinose utilization
Effector: Arabinose
Regulator family: GntR/Others
Regulator locus tag: BH1875
Regulog: AraR - Bacillales
Regulator type: Transcription factor
Regulation mode: repressor
Size: 12 genes in 5 operons
Method: comparative genomics reconstruction; positions are relative to the first gene's start codon

Regulated operons:
- abfA-egsA. Sites: AAATTTGTACGTACAAAAAA at -198 (score 6.1); TATTATGTACGTACAAGTTA at -100 (score 5.5). Genes: abfA (BH1861): Alpha-N-arabinofuranosidase (EC 3.2.1.55); egsA (BH1862): Glycerol-1-phosphate dehydrogenase [NAD(P)] (EC 1.1.1.261).
- araD-araB-araA-xsa. Site: AAAATTGTACGTACAAGTGT at -71 (score 5.7). Genes: araD (BH1871): L-ribulose-5-phosphate 4-epimerase (EC 5.1.3.4); araB (BH1872): Ribulokinase (EC 2.7.1.16); araA (BH1873): L-arabinose isomerase (EC 5.3.1.4); xsa (BH1874): Alpha-N-arabinofuranosidase 2 (EC 3.2.1.55).
- araR. Site: TCATTTGTACGTATAAGTTG at -36 (score 5.2). Genes: araR (BH1875): Transcriptional repressor of arabinoside utilization, GntR family.
- araP-araQ-yteU-araN. Site: AAACGTGTACGTACACGATA at -49 (score 4.4). Genes: araP (BH0902): Alpha-arabinosides ABC transport system, permease protein 1; araQ (BH0903): Alpha-arabinosides ABC transport system, permease protein 2; yteU (BH0904): Predicted integral membrane protein; araN (BH0905): Alpha-arabinosides ABC transport system, substrate-binding protein.
- BH1061. Site: TTATTCGTACGAACAAATAA at -172 (score 5.6). Genes: BH1061: Alpha-glucuronidase (EC 3.2.1.139).
